Pathway figure: Fucose metabolism in mammalian cells
Paper: Sweet solution. Hudson H. Freeze. J Cell Biol. 2002 Aug 19;158(4):615-616. PMC2174005, F1
Text mining of the figure suggests these Homo sapiens genes: SELE, GMDS, SELP, SELL, EGF

Caption: Fucose metabolism in mammalian cells. Fucose (blue triangle) is activated to GDP-Fucose in two ways. One is by conversion of GDP-Mannose via a two enzyme pathway (GMD and FX). Knocking out this pathway forces cells to rely on the other pathway where fucose enters the cell through a putative plasma membrane transporter, is converted to Fuc-1-P, and then to GDP-Fuc in the cytosol. A Golgi transporter delivers the donor to Golgi fucosyl transferases for synthesis of various glycoconjugates.
